Organism: Mus musculus

Receptors in cell-cell communication lists:
1. Adam12 (Disintegrin and metalloproteinase domain-containing protein 12): listed by Baccin 2020; most lists have ligand and receptor the other way round; membrane ligand; curators' verdict: correct; PMID 12509413

Ligand: Sdc4
Protein name: Syndecan-4